Regulon: RbsR regulon
Species: Pasteurella multocida subsp. multocida str. Pm70
Database: RegPrecise 3
Biological process: Ribose utilization
Effector: Ribose
Regulator family: LacI
Regulator locus tag: PM0151
Regulog: RbsR - Pasteurellales
Regulator type: Transcription factor
Regulation mode: repressor
Size: 6 genes in 1 operons
Method: comparative genomics reconstruction; positions are relative to the first gene's start codon

Regulated operons:
- rbsD-rbsA-rbsC-rbsB-rbsK-rbsR. Site: TCATCGAAACGTTTCGATGA at -46 (score 6.1). Genes: rbsD (PM0156): D-ribose pyranase (D-ribose mutarotase) (EC 5.5.1.n1); rbsA (PM0155): Ribose ABC transport system, ATP-binding protein RbsA (TC 3.A.1.2.1); rbsC (PM0154): Ribose ABC transport system, permease protein RbsC (TC 3.A.1.2.1); rbsB (PM0153): Ribose ABC transport system, periplasmic ribose-binding protein RbsB (TC 3.A.1.2.1); rbsK (PM0152): Ribokinase (EC 2.7.1.15); rbsR (PM0151): Transcriptional repressor of ribose utilization, LacI family.
